NTF4 activates NTRK2 (TRKB) signaling

Organism: Homo sapiens
Source: Reactome R-HSA-9026357; GO: positive regulation of neurotrophin TRK receptor signaling pathway (GO:0051388)

Signaling by the neurotrophin receptor tyrosine kinase NTRK2 (TRKB) can be activated by binding to neurotrophin-4 (NTF4, also known as NT-4), which functions as a ligand for NTRK2 (Klein et al. 1992, Ip et al. 1993, Ohira et al. 2001). Binding to NTF4 triggers NTRK2 dimerization (Ohira et al. 2001) and trans-autophosphorylation of NTRK2 dimers on conserved tyrosine residues in the cytoplasmic tail of the receptor (Minichiello et al. 1998). Phosphorylated tyrosine residues subsequently serve as docking sites for recruitment of effector proteins that trigger downstream signaling cascades.
Evidence (PubMed): 7688038, 1375038, 9728915, 11536331

Parent pathway: Signaling by NTRK2 (TRKB)

Steps in order:

Reaction 1: NTF4 binds NTRK2
Reaction: NTF4 homodimer [extracellular region] + NTRK2 [plasma membrane] → NTF4:NTRK2 [plasma membrane]
The neurotrophic factor NTF4 (neurotrophin-4), which functions as a homodimer (Robinson et al. 1999), is a ligand for the neurotrophin receptor tyrosine kinase NTRK2 (TRKB) (Klein et al. 1992, Ip et al. 1993, Ohira et al. 2001).
Where:
  NTF4 homodimer = complex of 2 NTF4
  NTF4:NTRK2 = complex of NTF4 homodimer, NTRK2
Evidence (PubMed): 7688038, 1375038, 10631974, 11536331
Leads to: step 2

Reaction 2: NTF4-bound NTRK2 dimerizes
Reaction: NTF4:NTRK2 + NTRK2 → NTF4:NTRK2 homodimer
Location: plasma membrane
Based on studies in macaque monkeys, NTF4 (neurotrophin-4) binding induces dimerization of the NTRK2 (TRKB) receptor (Ohira et al. 2001).
Where:
  NTF4:NTRK2 homodimer = complex of NTF4:NTRK2, NTRK2
Evidence (PubMed): 11536331
Leads to: step 3

Reaction 3: NTF4-bound NTRK2 dimers trans-autophosphorylate
Reaction: NTF4:NTRK2 homodimer [plasma membrane] + 10 ATP [cytosol] → NT-4:p-5Y-TRKB homodimer [plasma membrane] + 10 ADP [cytosol]
Catalysed by: NTF4:NTRK2 homodimer [plasma membrane], protein tyrosine kinase activity (EC 2.7.10.2)
NTF4-induced dimerization of the receptor tyrosine kinase NTRK2 (TRKB), similar to BDNF-induced dimerization, leads to trans-autophosphorylation of NTRK2. NTF4-induced phosphorylation of NTRK2 on tyrosine residue Y516 was demonstrated using mouse Ntrk2 (human Y516 corresponds to Y515 of mouse Ntrk2). As the electrophoretic migration pattern of Ntrk2 phosphorylated in response to NTF4 is indistinguishable from the electrophoretic migration pattern of Ntrk2 phosphorylated in response to BDNF, and identical downstream effectors are activated, it is assumed that NTF4 induces phosphorylation of NTRK2 on five evolutionarily conserved tyrosine residues in the cytoplasmic tail of NTRK2: Y516, Y702, Y706, Y707 and Y817 (Minichiello et al. 1998).
Where:
  NT-4:p-5Y-TRKB homodimer = complex of NT-4:p-5Y-TRKB, p-5Y-NTRK2
  NT-4:p-5Y-TRKB = complex of NTF4 homodimer, p-5Y-NTRK2
  p-5Y-NTRK2: with O4'-phospho-L-tyrosine at 516, O4'-phospho-L-tyrosine at 702, O4'-phospho-L-tyrosine at 706, O4'-phospho-L-tyrosine at 707, O4'-phospho-L-tyrosine at 817
Evidence (PubMed): 9728915
Leads on, in another pathway, to: Activated NTRK2 binds FRS3 (in Activated NTRK2 signals through FRS2 and FRS3); p-Y817 of p-5Y-NTRK2 recruits PLCG1 (in Activated NTRK2 signals through PLCG1); p-Y516 of p-5Y-NTRK2 recruits SHC1 (in Activated NTRK2 signals through RAS); Activated NTRK2 recruits PI3K (in Activated NTRK2 signals through PI3K); Activated NTRK2 binds FRS2 (in Activated NTRK2 signals through FRS2 and FRS3)

Genes (2): NTF4, NTRK2